Comprehensive illustration of transcription changes in skeletal muscle of red cusk-eel under handling stress using modified KEGG pathway maps using Pathvisio v3
mRNA-seq reveals skeletal muscle atrophy in response to handling stress in a marine teleost, the red cusk-eel (Genypterus chilensis). Jorge E. Aedo, et al. BMC Genomics. 2015;16:1024. PMC4667402, Fig. 2

Comprehensive illustration of transcription changes in skeletal muscle of red cusk-eel under handling stress using modified KEGG pathway maps using Pathvisio v3. The figure depicts ubiquitin-proteasome. autophagy-lysosome and striated muscle contraction genes (indicated as rectangles)

Possible Homo sapiens genes, matched automatically to the figure's text: UBC, DES, VIM, TPM1, TPM2, DMD, TPM3, TMOD1, HERC2, TPM4, NES, UBE4B, PRH2, UCHL3, TNNT2, TNNT1, RPN1, ULK2, RPN2, UVRAG, SMAD2, ATG12, MYOD1
